In Silico Analysis of the Metabolic Potential and Niche Specialization of Candidate Phylum "Latescibacteria" (WS3).
In Silico Analysis of the Metabolic Potential and Niche Specialization of Candidate Phylum "Latescibacteria" (WS3). Noha H. Youssef, et al. PLoS One. 2015;10(6):e0127499. PMC4454575, F5

Metabolism is shown for the monomers produced during extracellular degradation of polymers () followed by their transport across the outer and inner membranes as shown in . Three major routes are shown (depicted by red boxes) for the degradation of those monomers, Embden-Meyerhof-Paranas (EMP) pathway, Pentose phosphate pathway (PPP), and bacterial microcompartment (BMC) pathway. The BMC is depicted by an octahedral structure showing all reactions thought to occur inside of the BMC. All possible substrates potentially supporting growth are shown in blue, predicted final products are shown in red, and reactions with substrate level phosphorylations are shown by red arrows. Abbreviations (other than those mentioned in legend): KDG, 2-dehydro-3-deoxy-D-gluconate; Pyr, pyruvate; Asp, aspartic acid; OAA, oxaloacetate; α-KG, α-ketoglutarate; Glu, glucose; Fru, fructose; Fru-1,6-PP, fructose-1,6-bisphosphate; DHAP, dihydroxyacetone phosphate; GAP, glyceraldehyde-3-phosphate; BPG, bisphosphoglycerate; G-3-P, 3-phosphoglycerate; G-2-P, 2-phosphoglycerate; PEP, phosphoenolpyruvate; Man, mannose; Gal, galactose; NAG, N-acetylglucosamine; NAGal, N-acetylgalactosamine; GluN, glucosamine; GalN, galactosamineRib, ribose; Ribu, ribulose; Xyl, xylose; Xylu, xylulose; Ara, arabinose; Rha, rhamnose; Fuc, fucose; L-Ald, lactaldehyde; 1,2-PD, 1,2-propanediol; P-ald, propionaldehyde; Prop-CoA, propionyl-CoA.
